CTAGE4 (Homo sapiens): relations recorded in Comparative Toxicogenomics Database

CTAGE4 is affected by (+)-catechin [PMID 24763279]; Licochalcone B [PMID 33647349]; aflatoxin B1 [PMID 27153756]; lithium chloride [PMID 23527032]; sodium arsenite [PMID 28595984]; valproic acid [PMID 23527032].